The underlying mechanism by which Piezo1 attenuates BBB dysfunction during I/R injury
Piezo1 disrupts blood–brain barrier via CaMKII/Nrf2 in ischemic stroke. Huimin Fu, et al. Cell Mol Life Sci. 2025 Dec;82(1). PMC12204977, F9

Schematic illustration of the underlying mechanism by which Piezo1 attenuates BBB dysfunction during I/R injury. Following I/R, the activation of the ion channel Piezo1 occurs. This activation induces an influx of Ca2 +, which subsequently activates the CaMKII and Nrf2/HO-1/NQO1 signaling pathways. This process exacerbates endothelial oxidative stress and inflammatory responses, ultimately leading to BBB dysfunction
